Causal activity model. Organism: Mus musculus.

1. metallopeptidase activity, enabled by Adam10 [mutant phenotype: PMID 31838721]
   part of: signaling receptor ligand precursor processing [PMID 31838721]
   provides input for step 3 (gamma-secretase complex peptidase activity) [mutant phenotype: PMID 31838721]
2. peptidase activity, enabled by Bace2 [genetic interaction, mutant phenotype: PMID 31838721]
   part of: signaling receptor ligand precursor processing [PMID 31838721]
   provides input for step 3 (gamma-secretase complex peptidase activity) [genetic interaction: PMID 31838721]
3. peptidase activity, enabled by gamma-secretase complex [mutant phenotype: PMID 31838721]
   part of: signaling receptor ligand precursor processing [PMID 31838721]

Gene products: Adam10, Bace2

Model: signaling receptor ligand precursor processing 1 (Mouse)